Organism: Nephroselmis olivacea (Green alga)

Member: Light-independent protochlorophyllide reductase subunit B, gene chlB, UniProt Q9T467, EC 1.3.7.7
  chlorophyllide a + oxidized 2[4Fe-4S]-[ferredoxin] + 2 ADP + 2 phosphate = protochlorophyllide a + reduced 2[4Fe-4S]-[ferredoxin] + 2 ATP + 2 H2O [RHEA:28202]
  Cofactors: [4Fe-4S] cluster
  Location: Plastid, chloroplast
  Evidence for the pathway: by sequence model
Member: Light-independent protochlorophyllide reductase iron-sulfur ATP-binding protein, gene chlL-A, UniProt Q9T399, EC 1.3.7.7
  chlorophyllide a + oxidized 2[4Fe-4S]-[ferredoxin] + 2 ADP + 2 phosphate = protochlorophyllide a + reduced 2[4Fe-4S]-[ferredoxin] + 2 ATP + 2 H2O [RHEA:28202]
  Cofactors: [4Fe-4S] cluster
  Location: Plastid, chloroplast
  Function: Component of the dark-operative protochlorophyllide reductase (DPOR) that uses Mg-ATP and reduced ferredoxin to reduce ring D of protochlorophyllide (Pchlide) to form chlorophyllide a (Chlide). This reaction is light-independent. The L component serves as a unique electron donor to the NB-component of the complex, and binds Mg-ATP.
  Evidence for the pathway: by sequence model
Member: Light-independent protochlorophyllide reductase subunit N, gene chlN-1, UniProt Q9T4F6, EC 1.3.7.7
  chlorophyllide a + oxidized 2[4Fe-4S]-[ferredoxin] + 2 ADP + 2 phosphate = protochlorophyllide a + reduced 2[4Fe-4S]-[ferredoxin] + 2 ATP + 2 H2O [RHEA:28202]
  Cofactors: [4Fe-4S] cluster
  Location: Plastid, chloroplast
  Function: Component of the dark-operative protochlorophyllide reductase (DPOR) that uses Mg-ATP and reduced ferredoxin to reduce ring D of protochlorophyllide (Pchlide) to form chlorophyllide a (Chlide). This reaction is light-independent. The NB-protein (ChlN-ChlB) is the catalytic component of the complex.
  Evidence for the pathway: by sequence model

Pathway: chlorophyll biosynthesis (light-independent) (porphyrin-containing compound metabolism) in Nephroselmis olivacea (Green alga).
